Complex: Ragulator-Rag complex
Species: Homo sapiens
Database: CORUM
Description: The Ragulator-Rag complex serves as an amino acid-regulated docking site for mTORC1 on lysosomal membranes.
Synonyms: LAMTOR1-LAMTOR2-LAMTOR3-RRAGB-RRAGD
Functions: lysosomal membrane; cellular response to amino acid stimulus; positive regulation of TORC1 signaling
Cell line: HEK-293T cells
Purification: coimmunoprecipitation
Reference: PMID 20381137

Subunits (5):
- LAMTOR1 (late endosomal/lysosomal adaptor, MAPK and MTOR activator 1): Ragulator complex protein LAMTOR1
- LAMTOR2 (late endosomal/lysosomal adaptor, MAPK and MTOR activator 2): Ragulator complex protein LAMTOR2
- LAMTOR3 (late endosomal/lysosomal adaptor, MAPK and MTOR activator 3): Ragulator complex protein LAMTOR3
- RRAGB (Ras related GTP binding B): Ras-related GTP-binding protein B
- RRAGD (Ras related GTP binding D): Ras-related GTP-binding protein D
